MNXR177925: RXN66-312.c

Reaction: NAD(P) (MNXM137) + 4beta-methylzymosterol-4alpha-carboxylate (MNXM732410) + H2O (WATER) = NAD(P)H (MNXM162231) + O2 (MNXM735438) + 4beta-methylzymosterol-4alpha-carbaldehyde (MNXM739477)
Not balanced or not checked.
Compounds:
- NAD(P) (MNXM137; metacycM:NAD-P-OR-NOP), C21H25N7O14P2*, charge -1, SMILES [*]O[C@@H]1[C@H](O)[C@@H](COP(=O)([O-])OP(=O)([O-])OC[C@H]2O[C@@H]([N+]3=CC=CC(C(N)=O)=C3)[C@H](O)[C@@H]2O)O[C@H]1N1C=NC2=C(N)N=CN=C21
- 4beta-methylzymosterol-4alpha-carboxylate (MNXM732410; chebi:64925), C29H45O3, charge -1, SMILES CC(C)=CCC[C@@H](C)[C@H]1CC[C@H]2C3=C(CC[C@]12C)[C@@]1(C)CC[C@H](O)[C@@](C)(C(=O)[O-])[C@@H]1CC3
- H2O (WATER; mnx:WATER), H2O, charge 0, SMILES [H]O[H]
- NAD(P)H (MNXM162231; metacycM:NADH-P-OR-NOP), C21H26N7O14P2*, charge -2, SMILES [*]O[C@@H]1[C@H](O)[C@@H](COP(=O)([O-])OP(=O)([O-])OC[C@H]2O[C@@H](N3C=CCC(C(N)=O)=C3)[C@H](O)[C@@H]2O)O[C@H]1N1C=NC2=C1N=CN=C2N
- O2 (MNXM735438; chebi:15379), O2, charge 0, SMILES O=O
- 4beta-methylzymosterol-4alpha-carbaldehyde (MNXM739477; chebi:87287), C29H46O2, charge 0, SMILES CC(C)=CCC[C@@H](C)[C@H]1CC[C@H]2C3=C(CC[C@]12C)[C@@]1(C)CC[C@H](O)[C@@](C)(C=O)[C@@H]1CC3
EC numbers: 1.14.13.72 (Transferred entry: 1.14.18.9)

The same reaction in each source database:
- ModelSEED rxn26917 (RXN66-312.c): O2 + 4alpha-formyl-4beta-methyl-5alpha-cholesta-8,24-dien-3beta-ol + NADH-P-OR-NOP = H2O + 4alpha-Methylzymosterol-4-carboxylate + NAD-P-OR-NOP
- ModelSEED rxn26920 (RXN66-312.e): O2 + 4alpha-formyl-4beta-methyl-5alpha-cholesta-8,24-dien-3beta-ol + NADH-P-OR-NOP = H2O + 4alpha-Methylzymosterol-4-carboxylate + NAD-P-OR-NOP
- ModelSEED rxn26923 (RXN66-312.r): O2 + 4alpha-formyl-4beta-methyl-5alpha-cholesta-8,24-dien-3beta-ol + NADH-P-OR-NOP = H2O + 4alpha-Methylzymosterol-4-carboxylate + NAD-P-OR-NOP
